Spermidine biosynthesis and metabolism

Organism: Pseudomonas aeruginosa PAO1
Source: PAMDB

Proteins:
S-adenosylmethionine decarboxylase proenzyme (speD, PA0654)

Metabolites:
Putrescine; Carbon dioxide; Water; Adenine; Hydrogen Ion; S-Adenosylmethioninamine; S-Adenosylmethionine; Spermidine